Caption: Integration of multiple low-oxygen stress-signaling pathways from diverse cellular origins. According to this model, signaling to the nucleus occurs through various pathways. From left to right, low-oxygen stress results in an NADPH-oxidase-derived oxidative burst, which eventually leads to posttranslational activation of diverse transcription factors (TFs). The influx of extracellular calcium stimulates a signaling cascade involving CALCINEURIN-B-LIKE PROTEINs (CBLs) and CBL-INTERACTING PROTEIN KINASEs (CIPKs) and the activation of NADPH oxidases, called RESPIRATORY BURST OXIDASE HOMOLOGs (RBOHs). RBOHs are in addition stimulated to produce ROS by interacting with RHO-LIKE SMALL G-PROTEINS OF PLANTS (ROP). The resulting ROS burst is subsequently dampened through the action of ROP GTPase ACTIVATING PROTEIN4 (RopGAP4), which targets ROP, as well as by HYPOXIA-RESPONSIVE UNIVERSAL STRESS PROTEIN1 (HRU1), which forms a complex with ROP and RBOH. Furthermore, oxygen limitation might hamper oxidative protein folding in the endoplasmic reticulum (ER) through impairing the activity of ER THIOL OXIDASE (ERO), which subsequently results in an unfolded protein response (UPR). In addition, low-oxygen stress causes mitochondrial dysfunction, which is communicated to the ER via mitochondrial retrograde regulation (MRR). Dormant NAC TFs at the ER are proteolytically released to transduce the MRR signal to the nucleus. Further, impairment of the mitochondrial electron transport chain (mETC) is followed by a mitochondrial oxidative burst and potentially an efflux of stored calcium into the cytosol. The oxidative burst results in the activation of MITOGEN-ACTIVATED PROTEIN KINASE3 (MPK3) and MPK6, which may regulate hypoxic gene expression by phosphorylation of transcriptional regulators. Disturbance of the mETC further leads to a drop in ATP levels, which is sensed by the kinases TARGET OF RAPAMYCIN (TOR) and SUC NONFERMENTING1-RELATED KINASE1 (SnRK1), whereby TOR is inactivated, while Snrk1 is induced under ATP limitation. Stabilization of RELATED TO APETALA2.12 (RAP2.12) and other subgroup VII ERF TFs occurs through inactivation of the N-end rule pathway under hypoxic conditions. Under aerobic conditions, this active degradation pathway involves oxygen-dependent oxidation of the TF proteins that is catalyzed by PLANT CYS OXIDASE (PCO). Additionally, RAP2.12 protein abundance is increased by HYDRAULIC CONDUCTIVITY ROOT1 (HCR1), a Raf-like MAPKKK which targets the TF under oxygen-limiting and K+-sufficient conditions. Finally, integration of the diverse subcellular signal inputs most likely occurs at the level of TFs, which are potentially regulated by posttranslational modification and induce transcriptional reprogramming resulting in hypoxia adaptation.
Paper: Oxygen Sensing and Integrative Stress Signaling in Plants. Romy R. Schmidt, et al. Plant Physiol. 2018 Feb;176(2):1131-1142. PMC5813526, F1
Pathway figure: Integration of multiple low-oxygen stress-signaling pathways from diverse cellular origins
